Organism: Mus musculus
Source: miRTarBase
Content: experimentally tested microRNA to target interactions; genes are those of the organism named

Repressed targets with strong evidence (10):
- Cxcl12 (C-X-C motif chemokine ligand 12): Luciferase reporter assay, qRT-PCR (site GGGAGATGCAAGGGCAGTGGTG, TGCTTTCAAAATACAAGCACAG); PMID 26206559
- Il16 (interleukin 16): Luciferase reporter assay, qRT-PCR (site GCTGCTGAAGAGGCAGGACCGG, GCTGCTGAAGAGGCAGGCACGG); PMID 26206559
- Acvr1b (activin A receptor, type 1B): Luciferase reporter assay, Microarray, qRT-PCR (site AUUCUCCAGACUCAAACGCACAU, AUUCUCCAGAACCAACUAUGUCU); PMID 19520079
- Arg1 (arginase, liver): Luciferase reporter assay, qRT-PCR; PMID 26206559
- Lep (leptin): ELISA, Luciferase reporter assay, qRT-PCR; PMID 33832988
- Shh (sonic hedgehog signaling molecule): FACS, GFP reporter assay, Immunofluorescence, Immunoprecipitaion, Luciferase reporter assay, Microarray, qRT-PCR (site AAACCAAGACTGTTAACGCACAC, AAACCAAGACTGTTAACACCCTC); PMID 23818299
- Inpp5d (inositol polyphosphate-5-phosphatase D): Luciferase reporter assay, qRT-PCR, Western blot; PMID 23798503
- Hif1a (hypoxia inducible factor 1, alpha subunit): Luciferase reporter assay, qRT-PCR, Western blot (site GAAGCCUGGCUACAAUACUGCACAA, GAAGCCUGGCUACAAUACUAACACA); PMID 24608041
- Tcf7l2 (transcription factor 7 like 2, T cell specific, HMG box): Luciferase reporter assay, Western blot, Microarray; PMID 20492721
- Ndrg1 (N-myc downstream regulated gene 1): Luciferase reporter assay, qRT-PCR; PMID 26206559

Tested and not found to be a functional target (1):
- Ucp2 (uncoupling protein 2 (mitochondrial, proton carrier)): Luciferase reporter assay, Western blot; PMID 19073597

Weak evidence from HITS-CLIP, PMID 19536157 (1):
Trp53i11

Weak evidence from HITS-CLIP, PMID 21258322 (11):
Dmd Mbnl3 Trim65 Lcp2 Ncam1 Acot2 Neurod2 Ubtf Slco2a1 Tns4 Foxk1

Weak evidence from HITS-CLIP, PMID 23597149 (3):
Mcidas, Fndc3a, Zxdc

Weak evidence from HITS-CLIP, PMID 25083871 (1):
- Agtrap (angiotensin II, type I receptor-associated protein)

Weak evidence from Immunoblot, qRT-PCR, PMID 23108914 (1):
Bcl2

microRNA: mmu-miR-210-3p
